Estradiol signaling
Immune Tumor Microenvironment in Breast Cancer and the Participation of Estrogen and Its Receptors in Cancer Physiopathology. Mariana Segovia-Mendoza, et al. Front Immunol. 2019;10:348. PMC6407672, F2

Estradiol signaling. Estradiol (E2) can bind to its different receptors to activate the genomic pathway or the non-genomic pathways. In the first one, E2 binding to ERα and ERβ, each complex is directed to the nucleus where it joins with EREs in the DNA, recruiting different transcription factors (TF), co-activators (CA), or co-repressors (CR) in order to activate or suppress the transcription of target genes. In the non-genomic pathway, E2 binds to GPR30, triggering the activation of G proteins. The above turns out in the increase of different second messengers (cAMP, Ca2+, DAG). Additionally, E2 can activate different growth factor receptor (GFR) activity through the non-genomic pathway, which results in the activation of different downstream signaling pathways (MAPK and PI3K) and in the release of different ligands of GFRs.
